# Complement component 2b
KEGG compound C22532
Also called: C2b

## Properties
- Sequence: APSCPQNVNI SGGTFTLSHG WAPGSLLTYS CPQGLYPSPA SRLCKSSGQW QTPGATRSLS KAVCKPVRCP APVSFENGIY TPRLGSYPVG GNVSFECEDG FILRGSPVRQ CRPNGMWDGE TAVCDNGAGH CPNPGISLGA VRTGFRFGHG DKVRYRCSSN LVLTGSSERE CQGNGVWSGT EPICRQPYSY DFPEDVAPAL GTSFSHMLGA TNPTQKTKES LGR
- Type: Peptide
- Organism: Homo sapiens

## Pathways
- Complement and coagulation cascades (map04610)

## Cross-references
- PubChem: 497619891
